SynGO synapse annotation of Dlgap2
Organism: Mus musculus
Type: Gene Ontology causal activity model
Rationale: Figure 4 DLGAP2 regulates glutamate receptors localization at synapses. Literal "There was a clear downregulation of synaptic receptors GluR1 and NR1 in mutants, which may indicate that synaptic transmission is impaired (Figure 4A). Moreover, the levels of synaptic scaffold proteins Homer-1b/c and αCaMKII were also lower in the cortical synaptosomal fractions, which may imply a disruption to synaptic structures (Figure 4B)." Fig 5 DLGAP2 is essential for synapses formation Literal "Dlgap2-/-mice demonstrated a clear reduction of spine density (Figure 5B), indicating the pyramidal neurons received less excitable inputs in the OFC." Fig 6 DLGAP2 is essential for synaptic transmission Literal "We recorded AMPAR-mEPSCs in acute slices of the OFC. Clearly, our results with a lower peak mEPSC amplitude for Dlgap2-/-mice (Figure 6A,B) indicate that the postsynaptic responses of available synapses was weaker functionally. Fig 7b DLGAP2 is essential for synapses structure Literal "Strikingly, our results demonstrated a clear reduction in the length of the PSD in the OFC (Figure 7B).Additionally, the thickness of the PSD also had dramatic downregulation (Figure 7C). These results indicate the obvious deficits of postsynaptic ultra-structures in Dlgap2-/-mice.. Experimental description: All the experiments were done in mice Literal "We generated Dlgap2-/-mice (Figure 1A,B) by deleting exon 6 from the gene, the largest coding exon of the Dlgap2 gene."
Gene products: Dlgap2

Annotated activities:
1. activity of Dlgap2 [PMID 25071926]
   part of: obsolete regulation of postsynaptic neurotransmitter receptor activity [PMID 25071926]